MNXR200255: reaction in the MetaNetX namespace

Reaction: malonyl-CoA (MNXM1106093) + a holo [CorK polyketide synthase] (MNXM1562813) + H(+) (MNXM1) = CO2 (MNXM13) + [CorK polyketide synthase] intermediate I (MNXM1562675) + CoA (MNXM727276)
Mass and charge balanced.

The same reaction in each source database:
- MetaCyc RXN-23749: malonyl-CoA + a holo [CorK polyketide synthase] + H+ => [CorK polyketide synthase] intermediate I + CO2 + coenzyme A
